Glycogen biosynthesis in Streptococcus pneumoniae (strain JJA)

Class: Glycan biosynthesis

Member: Glycogen synthase, gene glgA (SPJ_1061), UniProt C1CEB0, EC 2.4.1.21
  [(1->4)-alpha-D-glucosyl](n) + ADP-alpha-D-glucose = [(1->4)-alpha-D-glucosyl](n+1) + ADP + H(+) [RHEA:18189]
  Evidence for the pathway: by sequence model
Member: Glucose-1-phosphate adenylyltransferase, gene glgC (SPJ_1059), UniProt C1CEA8, EC 2.7.7.27
  alpha-D-glucose 1-phosphate + ATP + H(+) = ADP-alpha-D-glucose + diphosphate [RHEA:12120]
  Evidence for the pathway: by sequence model
